MNXR181409: alcohol dehydrogenase [NAD(P)+]

Reaction: (1S,2S,4R)-endo-fenchol + NADP(+) = (S)-(-)-citronellal + NADPH
Not balanced or not checked.
Compounds:
- (1S,2S,4R)-endo-fenchol (MNXM1371317; chebi:15405), C10H18O, charge 0, SMILES CC1(C)[C@@H]2CC[C@@](C)(C2)[C@@H]1O
- NADP(+) (MNXM5; chebi:58349), C21H25N7O17P3, charge -3, SMILES NC(=O)C1=CC=C[N+]([C@@H]2O[C@H](COP(=O)([O-])OP(=O)([O-])OC[C@H]3O[C@@H](N4C=NC5=C4N=CN=C5N)[C@H](OP(=O)([O-])[O-])[C@@H]3O)[C@@H](O)[C@H]2O)=C1
- (S)-(-)-citronellal (MNXM6560; chebi:368), C10H18O, charge 0, SMILES CC(C)=CCC[C@H](C)CC=O
- NADPH (MNXM738702; chebi:57783), C21H26N7O17P3, charge -4, SMILES NC(=O)C1=CN([C@@H]2O[C@H](COP(=O)([O-])OP(=O)([O-])OC[C@H]3O[C@@H](N4C=NC5=C4N=CN=C5N)[C@H](OP(=O)([O-])[O-])[C@@H]3O)[C@@H](O)[C@H]2O)C=CC1
EC numbers: 1.1.1.71 (alcohol dehydrogenase [NAD(P)(+)])

The same reaction in each source database:
- ModelSEED rxn36076 (alcohol dehydrogenase [NAD(P)+]; ALCOHOL-DEHYDROGENASE-NADP+-RXN.c.metaexp.CPD-685_CPD-7986_NADP_NADPH; alcohol dehydrogenase [NAD(P)]; alcohol:NAD(P)+ oxidoreductase; aldehyde reductase (NADPH/NADH); retinal reductase): NADP + H+ + Fenchyl alcohol = NADPH + (S)-(-)-Citronellal
